Pathway: CTP biosynthesis via salvage pathway
Organism: Salmonella agona (strain SL483)

Class: Pyrimidine metabolism

Sub-pathway: CTP from cytidine
Step 1 of 3: Uridine kinase, gene udk (SeAg_B2249), UniProt B5EXV0, EC 2.7.1.48
  uridine + ATP = UMP + ADP + H(+) [RHEA:16825]
  cytidine + ATP = CMP + ADP + H(+) [RHEA:24674]
  Location: Cytoplasm
  Evidence for the pathway: by sequence model
